MNXR105850: Y+LAT2 Utilized transport

Reaction: Na(+) (MNXM27) [side 1] + L-ornithine (MNXM741175) [side 2] + L-tryptophan (MNXM741553) [side 1] = Na(+) (MNXM27) [side 2] + L-ornithine (MNXM741175) [side 1] + L-tryptophan (MNXM741553) [side 2]
Mass and charge balanced. Transport between compartments.

The same reaction in each source database:
- BiGG r1939 (Y+LAT2 Utilized transport): Sodium [cytosol] + L-Tryptophan [cytosol] + Ornithine [extracellular] = Ornithine [cytosol] + Sodium [extracellular] + L-Tryptophan [extracellular]
- VMH r1939: Sodium [extracellular] + Ornithine [cytosol] + L-tryptophan [extracellular] => Sodium [cytosol] + L-tryptophan [cytosol] + Ornithine [extracellular]
